2-Furoate (cpd01089) in ModelSEED biochemistry

formula C5H3O3, charge -1, mass 111.0; SMILES O=C([O-])c1ccco1; InChIKey SMNDYUVBFMFKNZ-UHFFFAOYSA-M

Synonyms: 2-Furancarboxylic acid; 2-Furoic acid; L-THFA; L-tetrahydro-2-furoic acid; Pyromucic acid; furan-2-carboxylate

KEGG C01546; MetaCyc 2-FUROATE; ChEBI 16739

Formed in:
- H+ + 2,5-furan dicarboxylate <=> CO2 + 2-Furoate (rxn23378)
- H2O + O2 + Furfural => H2O2 + H+ + 2-Furoate (rxn23385)
- O2 + 2-(dihydroxymethyl)furan => H2O2 + H+ + 2-Furoate (rxn42440)
Consumed in:
- ATP + CoA + 2-Furoate <=> PPi + AMP + 2-Furoyl-CoA (rxn02140, EC 6.2.1.31)
- ATP + CoA + 2-Furoate <=> ADP + 2-Furoyl-CoA + phosphate-group (rxn23379)
- ATP + CoA + 2-Furoate <=> ADP + Phosphate + 2-Furoyl-CoA (rxn45274)